PTCD3
Organism: Homo sapiens
Identifier: Q96EY7
Protein name: Small ribosomal subunit protein mS39

Regulation collected from pathway and interaction resources:
1. E2F4 (Transcription factor E2F4) regulates transcription of PTCD3 [HTRIdb; PMID 17531812]
2. FOXP3 (Forkhead box protein P3) regulates transcription of PTCD3 [HTRIdb; PMID 20554955]
3. Binding partners, no direction known: ATF4 [HPRD, SPIKE; PMID 16189514, 17145710]; IFITM2 [HPRD, SPIKE; PMID 16169070, 17145710]; LUC7L2 [HPRD, SPIKE; PMID 16169070, 17145710]; TBPL1 [HPRD, SPIKE; PMID 16169070, 17145710]

Intercellular roles and location: intracellular